# DCX
Organism: Homo sapiens
Identifier: O43602
Protein name: Neuronal migration protein doublecortin

Regulation collected from pathway and interaction resources:
CDK5 (Cyclin-dependent kinase 5) acts on DCX [HPRD, PhosphoPoint, PhosphoSite, REACH, RLIMS-P, SIGNOR, Sparser, iPTMnet, phosphoELM; PMID 14741103, 15345747, 15099191, 15632197, 30625347, 17482550, 20090853, 20688183, 20715151, 24658276, 25964735, 28701917, 28980356, 33396266, 33405953]
MAPK8 (Mitogen-activated protein kinase 8) activates DCX [NetworKIN, REACH, SIGNOR, Sparser; PMID 17570479, 23495356, 21477071, 28701917]
GSK3B (Glycogen synthase kinase-3 beta) activates DCX [HPRD, NetworKIN, PhosphoSite, REACH, SIGNOR, Sparser, iPTMnet; PMID 17570479, 21159948, 33405953]
ABL1 (Tyrosine-protein kinase ABL1) acts on DCX [PhosphoSite; PMID 14757045]
CDK5+CDK5R1 complex activates DCX [SIGNOR; PMID 14741103]
DYRK2 (Dual specificity tyrosine-phosphorylation-regulated kinase 2) acts on DCX [PhosphoSite, iPTMnet; PMID 22359282]
MAPK9 (Mitogen-activated protein kinase 9) acts on DCX [HPRD, HuRI, PhosphoSite, iPTMnet; PMID 32050972]
PRKACA (cAMP-dependent protein kinase catalytic subunit alpha) acts on DCX [iPTMnet, phosphoELM; PMID 14741102]
CHD8 (ATP-dependent chromatin remodeler CHD8) represses transcription of DCX [SIGNOR; PMID 32839322]
hsa-miR-128a targets the mRNA of DCX [miRTarBase; PMID 19713529]
hsa-miR-140 targets the mRNA of DCX [miRTarBase; PMID 33987369]
Phosphorylation at Ser28 by CDK5 [HPRD, KEA, PhosphoSite, SIGNOR, Sparser; PMID 14741103, 33405953]; CDK5R1 [HPRD, KEA, PhosphoSite, SIGNOR, Sparser; PMID 14741103, 33405953]
Phosphorylation at Ser47 by PRKACA [KEA; PMID 14741102]
Phosphorylation at Tyr70 by ABL1 [KEA; PMID 14757045]
Phosphorylation at Ser287 by CDK5 [HPRD, KEA, SIGNOR; PMID 14741103]; CDK5R1 [HPRD, KEA, SIGNOR; PMID 14741103]
Phosphorylation at Thr289 by CDK5 [HPRD, KEA, SIGNOR; PMID 14741103, 15099191]; CDK5R1 [HPRD, KEA, SIGNOR; PMID 14741103, 15099191]
Phosphorylation at Ser297 by CDK5 [HPRD, KEA, REACH, RLIMS-P, SIGNOR, Sparser; PMID 14741103, 15099191, 15632197, 17482550, 20090853, 20688183, 24658276, 25964735, 28701917, 28980356, 33396266, 33405953]; CDK5R1 [HPRD, KEA, REACH, RLIMS-P, SIGNOR, Sparser; PMID 14741103, 15099191, 15632197, 17482550, 20090853, 20688183, 24658276, 25964735, 28701917, 28980356, 33396266, 33405953]
Phosphorylation at Ser306 by CDK5 [HPRD, KEA, SIGNOR; PMID 14741103, 15345747]; CDK5R1 [HPRD, KEA, SIGNOR; PMID 14741103, 15345747]; DYRK2 [PhosphoSite]
Phosphorylation at Thr321 by CDK5 [KEA; PMID 14741103]; MAPK9 [PhosphoSite]
Phosphorylation at Thr326 by CDK5 [HPRD, KEA, SIGNOR; PMID 14741103]; CDK5R1 [HPRD, KEA, SIGNOR; PMID 14741103]
Phosphorylation at Ser327 by CDK5 [KEA; PMID 14741103]; GSK3B [PhosphoSite]
Phosphorylation at Thr331 by CDK5 [KEA; PMID 14741103]; MAPK9 [PhosphoSite]
Phosphorylation at Ser332 by CDK5 [HPRD, KEA, REACH, SIGNOR; PMID 14741103, 20715151]; CDK5R1 [HPRD, KEA, REACH, SIGNOR; PMID 14741103, 20715151]; GSK3B [REACH, SIGNOR, Sparser; PMID 21159948, 33405953]
Phosphorylation at Ser334 by CDK5 [KEA; PMID 14741103]; MAPK9 [PhosphoSite]
Phosphorylation at Thr336 by CDK5 [HPRD, KEA, SIGNOR; PMID 14741103]; CDK5R1 [HPRD, KEA, SIGNOR; PMID 14741103]
Phosphorylation at Ser339 by CDK5 [HPRD, KEA, SIGNOR, Sparser; PMID 14741103, 33405953]; CDK5R1 [HPRD, KEA, SIGNOR, Sparser; PMID 14741103, 33405953]
Binding partners, no direction known: DCX [HINT, HPRD; PMID 11001923, 27226599, 29717716]; IKZF1 [HuRI, IntAct; PMID 21516116, 25416956]; MTUS2 [HuRI, IntAct; PMID 30886144, 32296183]; PAFAH1B1 [HINT, HPRD; PMID 11001923, 12885786]; PPP1R9B [HINT, HPRD; PMID 14550532, 17482550]; USP9X [HPRD, Lit-BM-17; PMID 15607950]; ZBTB5 [HINT, HuRI, IntAct; PMID 33961781, 25416956]

Intercellular roles and location: intracellular